Pathway figure: Proposed mechanistic scheme of PCID2 in promoting the canonical Wnt signaling pathway in colorectal cancer
Paper: A novel amplification gene PCI domain containing 2 (PCID2) promotes colorectal cancer through directly degrading a tumor suppressor promyelocytic leukemia (PML). Jingwan Zhang, et al. Oncogene. 2021;40(49):6641-6652. PMC8660639, F7
Text mining of the figure suggests these Homo sapiens genes: PCID2, PML, CTNNB1, CCND1

Caption: PCID2 copy number amplification induces high expression of PCID2, and its amplification increased with colorectal cancer progression. Up-regulation of PCID2 suppressed PML by promoting its UPS-mediated degradation, which in turn, releases β-catenin to engage canonical Wnt/β-catenin signaling.
